Possible Homo sapiens genes, matched automatically to the figure's text: MAPK1, HSPA5, VEGFB, HIF1A, VEGFC, PGF, MAPK3, EIF2AK3, VEGFA, VEGFD

Caption: The schematic diagram of the signalling pathway of K5 in the regulation of tumour angiogenesis and tumour cell apoptosis
Paper: Plasminogen kringle 5 suppresses gastric cancer via regulating HIF-1α and GRP78. Shuhuan Fang, et al. Cell Death Dis. 2017 Oct;8(10):e3144. PMC5682690, Figure 7
Pathway figure: Schematic diagram of the signalling pathway of K5 in the regulation of tumour angiogenesis and tumour cell apoptosis
